Olfr738 (MGI:MGI:3030572)
Organism: Mus musculus
Type: Gene Ontology causal activity model

Annotated activities:
- Or11g1 acts causally upstream of or within sensory perception of smell [PMID 14611657]
- Or11g1 acts causally upstream of or within G protein-coupled receptor signaling pathway [PMID 14611657]
- Or11g1 has olfactory receptor activity [PMID 14611657]
Other statements:
- Or11g1 (located in membrane) [PMID 14611657]